HABP2 (Homo sapiens): relations recorded in Comparative Toxicogenomics Database
Gene-to-gene relations here were derived automatically, often by joining two papers through a shared chemical. They need not mean that one gene acts on the other.

HABP2 has its expression controlled by PPARA [PMID 19710929].
HABP2 is affected by 1-nitropyrene [PMID 19041380]; 17beta-estradiol [PMID 17404688, 20106945, 32622090]; CGP 52608 [PMID 28238834]; N(alpha)-methyl-L-tryptophan [PMID 31054353]; aflatoxin B1 [PMID 20106945, 27153756]; aldehyde [PMID 25014914]; benzo[a]pyrene [PMID 21839799, 27901495, 32234424]; butanal [PMID 26079696]; cyclosporin A [PMID 20106945, 27989131]; graphene oxide [PMID 33219560, 33219584]; paracetamol [PMID 21420995, 29067470]; pentanal [PMID 26079696]; perfluorononanoic acid [PMID 32588087]; pirinixic acid [PMID 19710929]; progesterone [PMID 17404688, 21540246]; propanal [PMID 26079696]; silicon dioxide [PMID 25895662]; sodium arsenite [PMID 29301061, 29361514, 32844245, 37682722]; urethane [PMID 28818685]; valproic acid [PMID 25979313, 29154799].
HABP2 is in a complex with RORA.